Category: NipSnap
Organism: Homo sapiens
Source: UniProt family, family

Members (4):
1. NIPSNAP1, NIPSNAP2, NIPSNAP3A, NIPSNAP3B